Organism: Homo sapiens

Steps (the source gives no order; links and order are inferred where one step's product is used by another):

Reaction 1: Complex assembly
Inputs: 2 JunB
Outputs: JUNB (dimer) {active, form 2}
Takes place in: nucleus
Where:
  JUNB (dimer) {active, form 2} = complex of 2 JunB
Evidence (PubMed): 12121977, 1827665, 9889198, 3142691
Next: step 2, step 5, step 7, step 8

Reaction 2
Inputs: JUNB (dimer) {active, form 2}
Outputs: JUNB (dimer) {active, form 1}
Takes place in: nucleus
Where:
  JUNB (dimer) {active, form 1} = complex of 2 JunB {O-phospho-L-serine at 79}
Evidence (PubMed): 15308641, 9889198
Next: step 3

Reaction 3: Complex assembly
Inputs: p300 (EP300) + JUNB (dimer) {active, form 1}
Outputs: JUNB (dimer)/p300 {active}
Takes place in: nucleus
Where:
  JUNB (dimer)/p300 {active} = complex of p300 (EP300), 2 JunB {O-phospho-L-serine at 79}
Evidence (PubMed): 15308641, 8754832
Next: step 4

Reaction 4: Gene expression
Product: Dmp1
Activators (+): JUNB (dimer)/p300 {active} [nucleus]
Evidence (PubMed): 15308641

Reaction 5
Inputs: JUNB (dimer) {active, form 2}
Outputs: JUNB (dimer) {active, form 3}
Takes place in: nucleus
Where:
  JUNB (dimer) {active, form 3} = complex of 2 JunB {O-phospho-L-threonine at 102, O-phospho-L-threonine at 104}
Evidence (PubMed): 9889198
Next: step 6

Reaction 6: Gene expression
Product: IL4
Activators (+): MAF (dimer) {active} [nucleus] | JUNB (dimer) {active, form 3} [nucleus]
Where:
  MAF (dimer) {active} = complex of 2 MAF
Evidence (PubMed): 9889198

Reaction 7: Gene expression
Product: p16INK4a (CDKN2A)
Activators (+): JUNB (dimer) {active, form 2} [nucleus]
Evidence (PubMed): 10856241

Reaction 8: Gene expression
Product: COL1A2
Activators (+): JUNB (dimer) {active, form 2} [nucleus]
Evidence (PubMed): 19561194

Reaction 9: Complex assembly
Inputs: Jun {O-phospho-L-serine at 63, O-phospho-L-serine at 73, O-phospho-L-threonine at 91, O-phospho-L-threonine at 93} + Fos {O-phospho-L-threonine at 232, O-phospho-L-threonine at 325, O-phospho-L-threonine at 331, O-phospho-L-serine at 362, O-phospho-L-serine at 374}
Outputs: JUN/FOS {active, form 4}
Takes place in: nucleus
Where:
  JUN/FOS {active, form 4} = complex of Fos {O-phospho-L-threonine at 232, O-phospho-L-threonine at 325, O-phospho-L-threonine at 331, O-phospho-L-serine at 362, O-phospho-L-serine at 374}, Jun {O-phospho-L-serine at 63, O-phospho-L-serine at 73, O-phospho-L-threonine at 91, O-phospho-L-threonine at 93}
Evidence (PubMed): 3136397, 3143919, 20498278, 3135940, 3130660, 3103098, 1945831, 3142692, 2516828, 9878062, 2974122, 1827665, 2467839, 3142691, 2111328, 10080190
Next: step 26, step 15, step 27, step 28, step 29, step 30, step 31, step 32, step 33, step 34, step 35, step 36, step 37, step 17, step 38, step 19, step 10, step 14, step 39, step 40, step 41, step 24, step 42, step 43, step 44, step 45, step 46

Reaction 10: Complex assembly
Inputs: JUN/FOS {active, form 4} [nucleus] + TRIP6
Outputs: JUN/FOS/TRIP6 {active} [nucleus]
Where:
  JUN/FOS/TRIP6 {active} = complex of TRIP6, Fos {O-phospho-L-threonine at 232, O-phospho-L-threonine at 325, O-phospho-L-threonine at 331, O-phospho-L-serine at 362, O-phospho-L-serine at 374}, Jun {O-phospho-L-serine at 63, O-phospho-L-serine at 73, O-phospho-L-threonine at 91, O-phospho-L-threonine at 93}
Evidence (PubMed): 18535250, 15489293
Next: step 12, step 13, step 11

Reaction 11: Complex assembly
Inputs: cortisol/GR alpha (dimer) {active, form 1} + JUN/FOS/TRIP6 {active}
Outputs: JUN/FOS/GR/TRIP6/cortisol/GR alpha (dimer) {active}
Takes place in: nucleus
Where:
  cortisol/GR alpha (dimer) {active, form 1} = complex of 2 cortisol, 2 GR alpha (NR3C1)
  JUN/FOS/GR/TRIP6/cortisol/GR alpha (dimer) {active} = complex of 2 cortisol, TRIP6, Fos {O-phospho-L-threonine at 232, O-phospho-L-threonine at 325, O-phospho-L-threonine at 331, O-phospho-L-serine at 362, O-phospho-L-serine at 374}, 2 GR alpha (NR3C1), Jun {O-phospho-L-serine at 63, O-phospho-L-serine at 73, O-phospho-L-threonine at 91, O-phospho-L-threonine at 93}
Evidence (PubMed): 18535250, 15489293
Next: step 12, step 13

Reaction 12: Gene expression
Product: MMP1
Activators (+): JUN/FOS/TRIP6 {active} [nucleus]
Inhibitors (-): JUN/FOS/GR/TRIP6/cortisol/GR alpha (dimer) {active} [nucleus]
Evidence (PubMed): 2169352, 2169351, 18535250, 15489293

Reaction 13: Gene expression
Product: uPA (PLAU)
Activators (+): JUN/FOS/TRIP6 {active} [nucleus]
Inhibitors (-): JUN/FOS/GR/TRIP6/cortisol/GR alpha (dimer) {active} [nucleus]
Evidence (PubMed): 9671463, 18535250

Reaction 14: Gene expression
Product: TCF4 (TCF7L2)
Activators (+): JUN/FOS {active, form 4} [nucleus]
Evidence (PubMed): 19521338
Next: step 15

Reaction 15: Complex assembly
Inputs: JUN/FOS {active, form 4} [nucleus] + TCF4 (TCF7L2) + beta catenin (CTNNB1)
Outputs: JUN/FOS/TCF4/beta catenin {active} [nucleus]
Where:
  JUN/FOS/TCF4/beta catenin {active} = complex of TCF4 (TCF7L2), beta catenin (CTNNB1), Fos {O-phospho-L-threonine at 232, O-phospho-L-threonine at 325, O-phospho-L-threonine at 331, O-phospho-L-serine at 362, O-phospho-L-serine at 374}, Jun {O-phospho-L-serine at 63, O-phospho-L-serine at 73, O-phospho-L-threonine at 91, O-phospho-L-threonine at 93}
Evidence (PubMed): 17146436, 16007074
Next: step 16

Reaction 16: Complex assembly
Inputs: JUN/FOS/TCF4/beta catenin {active}
Takes place in: nucleus
Evidence (PubMed): 17146436, 18347071, 16007074

Reaction 17: Complex assembly
Inputs: JUN/FOS {active, form 4} + ER alpha (ESR1) {active}
Outputs: JUN/FOS/ER alpha {active}
Takes place in: nucleus
Where:
  JUN/FOS/ER alpha {active} = complex of Fos {O-phospho-L-threonine at 232, O-phospho-L-threonine at 325, O-phospho-L-threonine at 331, O-phospho-L-serine at 362, O-phospho-L-serine at 374}, ER alpha (ESR1), Jun {O-phospho-L-serine at 63, O-phospho-L-serine at 73, O-phospho-L-threonine at 91, O-phospho-L-threonine at 93}
Evidence (PubMed): 18247370
Next: step 18

Reaction 18: Gene expression
Product: ER alpha (ESR1)
Activators (+): JUN/FOS/ER alpha {active} [nucleus]
Evidence (PubMed): 18247370

Reaction 19: Complex assembly
Inputs: NFAT1-c-4-active (NFATC2) {active} + JUN/FOS {active, form 4} [nucleus]
Outputs: JUN/FOS/NFAT1-c-4-active {active} [nucleus]
Where:
  NFAT1-c-4-active (NFATC2) {active} = any of NFATc (NFATC1) {active}, NFAT1 (NFATC2) {active, O-phospho-L-serine at 53, O-phospho-L-serine at 56, O-phospho-L-serine at 99, O-phospho-L-threonine at 116, O-phospho-L-serine at 168, O-phospho-L-serine at 236, O-phospho-L-serine at 243, O-phospho-L-serine at 363, sumoylated lysine at 682, sumoylated lysine at 895}, NFAT4 (NFATC3) {active}
  JUN/FOS/NFAT1-c-4-active {active} = complex of NFAT1-c-4-active (NFATC2), Fos {O-phospho-L-threonine at 232, O-phospho-L-threonine at 325, O-phospho-L-threonine at 331, O-phospho-L-serine at 362, O-phospho-L-serine at 374}, Jun {O-phospho-L-serine at 63, O-phospho-L-serine at 73, O-phospho-L-threonine at 91, O-phospho-L-threonine at 93}
  NFAT1-c-4-active (NFATC2) = any of NFATc (NFATC1) {active}, NFAT1 (NFATC2) {active, O-phospho-L-serine at 53, O-phospho-L-serine at 56, O-phospho-L-serine at 99, O-phospho-L-threonine at 116, O-phospho-L-serine at 168, O-phospho-L-serine at 236, O-phospho-L-serine at 243, O-phospho-L-serine at 363, sumoylated lysine at 682, sumoylated lysine at 895}, NFAT4 (NFATC3) {active}
Evidence (PubMed): 8397339, 9510247
Next: step 20, step 21, step 22, step 23

Reaction 20: Complex assembly
Inputs: JUN/FOS/NFAT1-c-4-active {active}
Takes place in: nucleus

Reaction 21: Complex assembly
Inputs: JUN/FOS/NFAT1-c-4-active {active}
Takes place in: nucleus

Reaction 22: Complex assembly
Inputs: JUN/FOS/NFAT1-c-4-active {active}
Takes place in: nucleus

Reaction 23: Complex assembly
Inputs: JUN/FOS/NFAT1-c-4-active {active}
Takes place in: nucleus

Reaction 24: Complex assembly
Inputs: JUN/FOS {active, form 4} [nucleus] + CRTC1
Outputs: JUN/FOS/CRTC1 {active} [nucleus]
Where:
  JUN/FOS/CRTC1 {active} = complex of CRTC1, Fos {O-phospho-L-threonine at 232, O-phospho-L-threonine at 325, O-phospho-L-threonine at 331, O-phospho-L-serine at 362, O-phospho-L-serine at 374}, Jun {O-phospho-L-serine at 63, O-phospho-L-serine at 73, O-phospho-L-threonine at 91, O-phospho-L-threonine at 93}
Evidence (PubMed): 19164581
Next: step 25

Reaction 25: Gene expression
Product: MMP1
Activators (+): JUN/FOS/CRTC1 {active} [nucleus]
Evidence (PubMed): 19164581

Reaction 26: Gene expression
Product: Connexin 43 (GJA1)
Activators (+): JUN/FOS {active, form 4} [nucleus]
Evidence (PubMed): 15618352, 12064606

Reaction 27: Gene expression
Product: Actin (ACTA1)
Activators (+): JUN/FOS {active, form 4} [nucleus]
Evidence (PubMed): 1460048

Reaction 28: Gene expression
Product: MMP1
Activators (+): ETS1 [nucleus] | JUN/FOS {active, form 4} [nucleus]
Evidence (PubMed): 16569638, 8754832

Reaction 29: Gene expression
Product: IL5
Activators (+): ETS1 [nucleus] | JUN/FOS {active, form 4} [nucleus]
Evidence (PubMed): 16373364, 7648395

Reaction 30: Gene expression
Product: CYR61 (CCN1)
Activators (+): JUN/FOS {active, form 4} [nucleus]
Evidence (PubMed): 20164845

Reaction 31: Gene expression
Product: Fra2 (FOSL2)
Activators (+): JUN/FOS {active, form 4} [nucleus]
Evidence (PubMed): 7862446, 9155033

Reaction 32: Gene expression
Product: Cyclin D1 (CCND1)
Activators (+): JUN/FOS {active, form 4} [nucleus]
Evidence (PubMed): 8134134, 9710644, 12052899, 10790372, 9878062

Reaction 33: Gene expression
Product: Neurotensin (NTS)
Activators (+): cortisol/GR alpha (dimer) {active, form 1} [nucleus] | JUN/FOS {active, form 4} [nucleus]
Evidence (PubMed): 7476995

Reaction 34: Gene expression
Product: GR (NR3C1)
Activators (+): JUN/FOS {active, form 4} [nucleus]
Evidence (PubMed): 9657066

Reaction 35: Gene expression
Product: Fos
Inhibitors (-): JUN/FOS {active, form 4} [nucleus]
Evidence (PubMed): 2839774, 2498806, 2122257, 2115122

Reaction 36: Gene expression
Product: uPA (PLAU)
Activators (+): JUN/FOS {active, form 4} [nucleus]
Evidence (PubMed): 9409785

Reaction 37: Complex assembly
Inputs: JUN/FOS {active, form 4}
Takes place in: nucleus
Evidence (PubMed): 2119054

Reaction 38: Gene expression
Product: ETS1
Activators (+): JUN/FOS {active, form 4} [nucleus] | ETS1 [nucleus]
Evidence (PubMed): 1614856

Reaction 39: Gene expression
Product: TH
Inhibitors (-): JUN/FOS {active, form 4} [nucleus]
Evidence (PubMed): 9038229, 7909583

Reaction 40: Gene expression
Product: TIMP1
Activators (+): JUN/FOS {active, form 4} [nucleus]
Evidence (PubMed): 1420363, 8557686

Reaction 41: Gene expression
Product: p53 (TP53)
Inhibitors (-): JUN/FOS {active, form 4} [nucleus]
Evidence (PubMed): 11136975, 10072388

Reaction 42: Complex assembly
Inputs: JUN/FOS {active, form 4}
Takes place in: nucleus

Reaction 43: Gene expression
Product: IL2
Activators (+): JUN/FOS {active, form 4} [nucleus]
Evidence (PubMed): 1737937

Reaction 44: Gene expression
Product: IL8 (CXCL8)
Activators (+): JUN/FOS {active, form 4} [nucleus]
Evidence (PubMed): 16809637, 16846747

Reaction 45: Complex assembly
Inputs: JUN/FOS {active, form 4}
Takes place in: nucleus

Reaction 46: Gene expression
Product: TGFB1
Activators (+): JUN/FOS {active, form 4} [nucleus]
Evidence (PubMed): 20141610, 2108318

Reaction 47: Complex assembly
Inputs: JUN-FOS + Jun {O-phospho-L-serine at 63, O-phospho-L-serine at 73, O-phospho-L-threonine at 91, O-phospho-L-threonine at 93}
Outputs: JUN/JUN-FOS {active, form 2}
Takes place in: nucleus
Where:
  JUN-FOS = any of Fos, Jun
  JUN/JUN-FOS {active, form 2} = complex of JUN-FOS, Jun {O-phospho-L-serine at 63, O-phospho-L-serine at 73, O-phospho-L-threonine at 91, O-phospho-L-threonine at 93}
Evidence (PubMed): 20516211, 9349820, 3142691, 3142692, 2825349, 10080190
Next: step 54, step 55, step 48, step 50, step 56, step 52

Reaction 48: Complex assembly
Inputs: JAB1 (COPS5) + JUN/JUN-FOS {active, form 2}
Outputs: JUN/JUN-FOS/JAB1 {active}
Takes place in: nucleus
Where:
  JUN/JUN-FOS/JAB1 {active} = complex of JUN-FOS, JAB1 (COPS5), Jun {O-phospho-L-serine at 63, O-phospho-L-serine at 73, O-phospho-L-threonine at 91, O-phospho-L-threonine at 93}
Evidence (PubMed): 8837781
Next: step 49

Reaction 49: Gene expression
Product: MMP1
Activators (+): JUN/JUN-FOS/JAB1 {active} [nucleus]
Evidence (PubMed): 8837781

Reaction 50: Complex assembly
Inputs: p300 (EP300) + JUN/JUN-FOS {active, form 2}
Outputs: JUN/JUN-FOS/p300 {active}
Takes place in: nucleus
Where:
  JUN/JUN-FOS/p300 {active} = complex of JUN-FOS, p300 (EP300), Jun {O-phospho-L-serine at 63, O-phospho-L-serine at 73, O-phospho-L-threonine at 91, O-phospho-L-threonine at 93}
Evidence (PubMed): 8754832
Next: step 51

Reaction 51: Gene expression
Product: MMP1
Activators (+): JUN/JUN-FOS/p300 {active} [nucleus]
Evidence (PubMed): 8754832, 12052899, 8366145

Reaction 52: Complex assembly
Inputs: BAG1 + JUN/JUN-FOS {active, form 2}
Outputs: JUN/JUN-FOS/BAG1 {active}
Takes place in: nucleus
Where:
  JUN/JUN-FOS/BAG1 {active} = complex of JUN-FOS, BAG1, Jun {O-phospho-L-serine at 63, O-phospho-L-serine at 73, O-phospho-L-threonine at 91, O-phospho-L-threonine at 93}
Evidence (PubMed): 20516211
Next: step 53

Reaction 53: Gene expression
Product: BIM (BCL2L11)
Activators (+): JUN/JUN-FOS/BAG1 {active} [nucleus]
Evidence (PubMed): 20516211

Reaction 54: Gene expression
Product: A-FABP (FABP4)
Activators (+): JUN/JUN-FOS {active, form 2} [nucleus]
Evidence (PubMed): 20145251

Reaction 55: Gene expression
Product: CDK1
Activators (+): JUN/JUN-FOS {active, form 2} [nucleus]
Evidence (PubMed): 15039780

Reaction 56: Gene expression
Product: MT2A
Activators (+): JUN/JUN-FOS {active, form 2} [nucleus] | SP1 [nucleus]
Evidence (PubMed): 3034433, 3027570, 3006253, 3866241

Reaction 57: Complex assembly
Inputs: Jun + Fos {O-phospho-L-threonine at 232, O-phospho-L-threonine at 325, O-phospho-L-threonine at 331, O-phospho-L-serine at 362, O-phospho-L-serine at 374}
Outputs: JUN/FOS {active, form 1}
Takes place in: nucleus
Where:
  JUN/FOS {active, form 1} = complex of Fos {O-phospho-L-threonine at 232, O-phospho-L-threonine at 325, O-phospho-L-threonine at 331, O-phospho-L-serine at 362, O-phospho-L-serine at 374}, Jun
Evidence (PubMed): 3142691, 3142692, 2825349
Next: step 62, step 58, step 63, step 64, step 60

Reaction 58: Complex assembly
Inputs: RACO-1 (RNF187) {active} + JUN/FOS {active, form 1} [nucleus]
Outputs: JUN/FOS/RACO-1 {active} [nucleus]
Where:
  JUN/FOS/RACO-1 {active} = complex of Fos {O-phospho-L-threonine at 232, O-phospho-L-threonine at 325, O-phospho-L-threonine at 331, O-phospho-L-serine at 362, O-phospho-L-serine at 374}, RACO-1 (RNF187), Jun
Evidence (PubMed): 20852630
Next: step 59

Reaction 59: Gene expression
Product: Cyclin D1 (CCND1)
Activators (+): JUN/FOS/RACO-1 {active} [nucleus]
Evidence (PubMed): 20852630, 9878062

Reaction 60: Complex assembly
Inputs: GATA2 + JUN/FOS {active, form 1}
Outputs: JUN/FOS/GATA2 {active}
Takes place in: nucleus
Where:
  JUN/FOS/GATA2 {active} = complex of Fos {O-phospho-L-threonine at 232, O-phospho-L-threonine at 325, O-phospho-L-threonine at 331, O-phospho-L-serine at 362, O-phospho-L-serine at 374}, Jun, GATA2
Evidence (PubMed): 7623817
Next: step 61

Reaction 61: Gene expression
Product: ET1 (EDN1)
Activators (+): JUN/FOS/GATA2 {active} [nucleus]
Evidence (PubMed): 7623817, 1918021

Reaction 62: Gene expression
Product: proenkephalin (PENK)
Activators (+): JUN/FOS {active, form 1} [nucleus]
Evidence (PubMed): 1719551, 2512642

Reaction 63: Complex assembly
Inputs: JUN/FOS {active, form 1}
Takes place in: nucleus
Evidence (PubMed): 11278891

Reaction 64: Gene expression
Product: p27Kip1 (CDKN1B)
Inhibitors (-): JUN/FOS {active, form 1} [nucleus]
Evidence (PubMed): 19959471

Reaction 65: Complex assembly
Inputs: JUN-FOS + Jun
Outputs: JUN/JUN-FOS {active, form 1}
Takes place in: nucleus
Where:
  JUN/JUN-FOS {active, form 1} = complex of JUN-FOS, Jun
Evidence (PubMed): 3142691, 3142692, 2825349
Next: step 66, step 69, step 70, step 71

Reaction 66: Complex assembly
Inputs: RACO-1 (RNF187) {active} + JUN/JUN-FOS {active, form 1} [nucleus]
Outputs: JUN/JUN-FOS/RACO-1 {active} [nucleus]
Where:
  JUN/JUN-FOS/RACO-1 {active} = complex of JUN-FOS, RACO-1 (RNF187), Jun
Evidence (PubMed): 20852630
Next: step 67, step 68

Reaction 67: Gene expression
Product: uPA (PLAU)
Activators (+): JUN/JUN-FOS/RACO-1 {active} [nucleus]
Evidence (PubMed): 20852630

Reaction 68: Gene expression
Product: CDK1
Activators (+): JUN/JUN-FOS/RACO-1 {active} [nucleus]
Evidence (PubMed): 20852630

Reaction 69: Gene expression
Product: PTEN
Inhibitors (-): JUN/JUN-FOS {active, form 1} [nucleus]
Evidence (PubMed): 16676006

Reaction 70: Gene expression
Product: Fra1 (FOSL1)
Activators (+): JUN/JUN-FOS {active, form 1} [nucleus]
Evidence (PubMed): 17082637, 9155033

Reaction 71: Gene expression
Product: DMTF1
Activators (+): JUN/JUN-FOS {active, form 1} [nucleus]
Evidence (PubMed): 15601844

Reaction 72: Complex assembly
Inputs: FOSB + MAFG
Outputs: FOSB/MAFG {active}
Takes place in: nucleus
Where:
  FOSB/MAFG {active} = complex of FOSB, MAFG
Evidence (PubMed): 15828020
Next: step 73

Reaction 73: Gene expression
Product: MMP1
Activators (+): FOSB/MAFG {active} [nucleus]
Evidence (PubMed): 15828020

Reaction 74: Complex assembly
Inputs: JUND + Fra1 (FOSL1) {O-phospho-L-threonine at 231, O-phospho-L-serine at 252, O-phospho-L-serine at 265}
Outputs: Fra1/JUND {active}
Takes place in: nucleus
Where:
  Fra1/JUND {active} = complex of JUND, Fra1 (FOSL1) {O-phospho-L-threonine at 231, O-phospho-L-serine at 252, O-phospho-L-serine at 265}
Evidence (PubMed): 1827665, 1945831
Next: step 75

Reaction 75: Complex assembly
Inputs: Fra1/JUND {active}
Takes place in: nucleus

Reaction 76: Complex assembly
Inputs: Jun {O-phospho-L-serine at 63, O-phospho-L-serine at 73, O-phospho-L-threonine at 91, O-phospho-L-threonine at 93} + Fra1 (FOSL1) {O-phospho-L-threonine at 231, O-phospho-L-serine at 252, O-phospho-L-serine at 265}
Outputs: Fra1/JUN {active}
Takes place in: nucleus
Where:
  Fra1/JUN {active} = complex of Fra1 (FOSL1) {O-phospho-L-threonine at 231, O-phospho-L-serine at 252, O-phospho-L-serine at 265}, Jun {O-phospho-L-serine at 63, O-phospho-L-serine at 73, O-phospho-L-threonine at 91, O-phospho-L-threonine at 93}
Evidence (PubMed): 20543861, 8058317, 2497053, 11756554, 20053986
Next: step 77

Reaction 77: Complex assembly
Inputs: Fra1/JUN {active}
Takes place in: nucleus

Reaction 78: Complex assembly
Inputs: 2 Jun {O-phospho-L-serine at 63, O-phospho-L-serine at 73, O-phospho-L-threonine at 91, O-phospho-L-threonine at 93}
Outputs: JUN (dimer) {active, form 2}
Takes place in: nucleus
Where:
  JUN (dimer) {active, form 2} = complex of 2 Jun {O-phospho-L-serine at 63, O-phospho-L-serine at 73, O-phospho-L-threonine at 91, O-phospho-L-threonine at 93}
Evidence (PubMed): 12881422, 8875991, 8994040, 9878062, 10080190
Next: step 79, step 80, step 81, step 82, step 83

Reaction 79: Gene expression
Product: CCL2
Activators (+): JUN (dimer) {active, form 2} [nucleus]
Evidence (PubMed): 18443042

Reaction 80: Complex assembly
Inputs: JUN (dimer) {active, form 2}
Takes place in: nucleus
Evidence (PubMed): 8497279

Reaction 81: Gene expression
Product: EGR1
Activators (+): JUN (dimer) {active, form 2} [nucleus]
Evidence (PubMed): 18281687

Reaction 82: Gene expression
Product: MHC-1A (HLA-A)
Inhibitors (-): JUN (dimer) {active, form 2} [nucleus]
Evidence (PubMed): 8344255

Reaction 83: Gene expression
Product: Neurotensin (NTS)
Activators (+): JUN (dimer) {active, form 2} [nucleus] | cortisol/GR alpha (dimer) {active, form 1} [nucleus]
Evidence (PubMed): 7476995

Reaction 84: Complex assembly
Inputs: 2 JUND
Outputs: JUND (dimer) {active}
Takes place in: nucleus
Where:
  JUND (dimer) {active} = complex of 2 JUND
Evidence (PubMed): 1719551, 2111020
Next: step 85, step 86

Reaction 85: Gene expression
Product: TIMP1
Activators (+): JUND (dimer) {active} [nucleus]
Evidence (PubMed): 11337499

Reaction 86: Gene expression
Product: proenkephalin (PENK)
Activators (+): JUND (dimer) {active} [nucleus]
Evidence (PubMed): 1719551

Reaction 87: Complex assembly
Inputs: JunB + ATF2 {O-phospho-L-threonine at 69, O-phospho-L-threonine at 71}
Outputs: ATF2/JUNB {active}
Takes place in: nucleus
Where:
  ATF2/JUNB {active} = complex of JunB, ATF2 {O-phospho-L-threonine at 69, O-phospho-L-threonine at 71}
Evidence (PubMed): 12121977
Next: step 88

Reaction 88: Complex assembly
Inputs: ATF2/JUNB {active}
Takes place in: nucleus

Reaction 89: Complex assembly
Inputs: JUND + Fos {O-phospho-L-threonine at 232, O-phospho-L-threonine at 325, O-phospho-L-threonine at 331, O-phospho-L-serine at 362, O-phospho-L-serine at 374}
Outputs: JUND/FOS {active}
Takes place in: nucleus
Where:
  JUND/FOS {active} = complex of JUND, Fos {O-phospho-L-threonine at 232, O-phospho-L-threonine at 325, O-phospho-L-threonine at 331, O-phospho-L-serine at 362, O-phospho-L-serine at 374}
Evidence (PubMed): 2504580, 1827665, 3142691, 1945831
Next: step 90, step 91, step 92

Reaction 90: Gene expression
Product: ANF (NPPA)
Activators (+): JUND/FOS {active} [nucleus]
Evidence (PubMed): 9710591

Reaction 91: Gene expression
Product: Angiotensin II (AGT)
Activators (+): JUND/FOS {active} [nucleus] | HIF1A [nucleus]
Evidence (PubMed): 19211927

Reaction 92: Gene expression
Product: uPA (PLAU)
Activators (+): JUND/FOS {active} [nucleus]
Evidence (PubMed): 9409785

Reaction 93: Complex assembly
Inputs: Jun {O-phospho-L-serine at 63, O-phospho-L-serine at 73, O-phospho-L-threonine at 91, O-phospho-L-threonine at 93} + JUND
Outputs: JUN/JUND {active}
Takes place in: nucleus
Where:
  JUN/JUND {active} = complex of JUND {phosphorylated residue}, Jun {O-phospho-L-serine at 63, O-phospho-L-serine at 73, O-phospho-L-threonine at 91, O-phospho-L-threonine at 93}
Evidence (PubMed): 14523011, 3142691, 1527086, 10080190
Next: step 94, step 95

Reaction 94: Gene expression
Product: Myb
Activators (+): JUN/JUND {active} [nucleus]
Evidence (PubMed): 1527086

Reaction 95: Gene expression
Product: MYC
Activators (+): JUN/JUND {active} [nucleus]
Evidence (PubMed): 14523011

Reaction 96: Complex assembly
Inputs: Jun + ATF3
Outputs: JUN/ATF3 {active}
Takes place in: nucleus
Where:
  JUN/ATF3 {active} = complex of ATF3, Jun
Evidence (PubMed): 20304822, 1827203
Next: step 97

Reaction 97: Gene expression
Product: IFN-gamma (IFNG)
Activators (+): JUN/ATF3 {active} [nucleus]
Evidence (PubMed): 20304822

Reaction 98: Complex assembly
Inputs: CREB1 {O-phospho-L-serine at 133} + Jun
Outputs: JUN/CREB1 {active}
Takes place in: nucleus
Where:
  JUN/CREB1 {active} = complex of CREB1 {O-phospho-L-serine at 133}, Jun
Evidence (PubMed): 19585511, 1827203, 2138276
Next: step 99

Reaction 99: Gene expression
Product: MKP1 (DUSP1)
Activators (+): JUN/CREB1 {active} [nucleus]
Evidence (PubMed): 19585511

Reaction 100: Complex assembly
Inputs: JunB + Fra1 (FOSL1) {O-phospho-L-threonine at 231, O-phospho-L-serine at 252, O-phospho-L-serine at 265}
Outputs: Fra1/JUNB {active}
Takes place in: nucleus
Where:
  Fra1/JUNB {active} = complex of Fra1 (FOSL1) {O-phospho-L-threonine at 231, O-phospho-L-serine at 252, O-phospho-L-serine at 265}, JunB
Evidence (PubMed): 15601844, 1827665, 1945831, 20053986
Next: step 101

Reaction 101: Complex assembly
Inputs: Fra1/JUNB {active}
Takes place in: nucleus

Reaction 102: Complex assembly
Inputs: JunB [nucleus] + JUN-FOS
Outputs: JUNB/JUN-FOS {active} [nucleus]
Where:
  JUNB/JUN-FOS {active} = complex of JUN-FOS, JunB
Evidence (PubMed): 15601844
Next: step 103

Reaction 103: Gene expression
Product: DMTF1
Activators (+): JUNB/JUN-FOS {active} [nucleus]
Evidence (PubMed): 15601844

Reaction 104: Complex assembly
Inputs: JunB + Fos {O-phospho-L-threonine at 232, O-phospho-L-threonine at 325, O-phospho-L-threonine at 331, O-phospho-L-serine at 362, O-phospho-L-serine at 374}
Outputs: JUNB/FOS {active}
Takes place in: nucleus
Where:
  JUNB/FOS {active} = complex of JunB, Fos {O-phospho-L-threonine at 232, O-phospho-L-threonine at 325, O-phospho-L-threonine at 331, O-phospho-L-serine at 362, O-phospho-L-serine at 374}
Evidence (PubMed): 2513128, 1827665, 8289796, 3142691, 2498083, 1945831
Next: step 105, step 106

Reaction 105: Gene expression
Product: PEBPB2 (CBFB)
Activators (+): JUNB/FOS {active} [nucleus]
Evidence (PubMed): 17158955

Reaction 106: Gene expression
Product: GM-CSF (CSF2)
Activators (+): JUNB/FOS {active} [nucleus] | Elf1 [nucleus]
Evidence (PubMed): 8289796

Reaction 107: Complex assembly
Inputs: Fra2 (FOSL2) {O-phospho-L-threonine at 270, O-phospho-L-serine at 292} + JUND
Outputs: Fra2/JUND {active}
Takes place in: nucleus
Where:
  Fra2/JUND {active} = complex of JUND, Fra2 (FOSL2) {O-phospho-L-threonine at 270, O-phospho-L-serine at 292}
Evidence (PubMed): 1945831
Next: step 108

Reaction 108: Complex assembly
Inputs: Fra2/JUND {active}
Takes place in: nucleus

Reaction 109: Complex assembly
Inputs: Fra2 (FOSL2) {O-phospho-L-threonine at 270, O-phospho-L-serine at 292} + JunB
Outputs: Fra2/JUNB {active}
Takes place in: nucleus
Where:
  Fra2/JUNB {active} = complex of JunB, Fra2 (FOSL2) {O-phospho-L-threonine at 270, O-phospho-L-serine at 292}
Evidence (PubMed): 1945831
Next: step 110

Reaction 110: Complex assembly
Inputs: Fra2/JUNB {active}
Takes place in: nucleus

Reaction 111: Complex assembly
Inputs: Fra2 (FOSL2) {O-phospho-L-threonine at 270, O-phospho-L-serine at 292} + Jun {O-phospho-L-serine at 63, O-phospho-L-serine at 73, O-phospho-L-threonine at 91, O-phospho-L-threonine at 93}
Outputs: Fra2/JUN {active}
Takes place in: nucleus
Where:
  Fra2/JUN {active} = complex of Fra2 (FOSL2) {O-phospho-L-threonine at 270, O-phospho-L-serine at 292}, Jun {O-phospho-L-serine at 63, O-phospho-L-serine at 73, O-phospho-L-threonine at 91, O-phospho-L-threonine at 93}
Evidence (PubMed): 8058317, 1945831, 10359014, 2110368, 18548006
Next: step 112

Reaction 112: Complex assembly
Inputs: Fra2/JUN {active}
Takes place in: nucleus

Reaction 113: Complex assembly
Inputs: Jun {O-phospho-L-serine at 63, O-phospho-L-serine at 73, O-phospho-L-threonine at 91, O-phospho-L-threonine at 93} + ATF2 {O-phospho-L-threonine at 69, O-phospho-L-threonine at 71}
Outputs: ATF2/JUN {active, form 2}
Takes place in: nucleus
Where:
  ATF2/JUN {active, form 2} = complex of ATF2 {O-phospho-L-threonine at 69, O-phospho-L-threonine at 71}, Jun {O-phospho-L-serine at 63, O-phospho-L-serine at 73, O-phospho-L-threonine at 91, O-phospho-L-threonine at 93}
Evidence (PubMed): 1827203
Next: step 114

Reaction 114: Complex assembly
Inputs: ATF2/JUN {active, form 2}
Takes place in: nucleus
Evidence (PubMed): 16511568, 7737130

Reaction 115: Complex assembly
Inputs: JunB + FOSB
Outputs: JUNB/FOSB {active}
Takes place in: nucleus
Where:
  JUNB/FOSB {active} = complex of JunB, FOSB
Evidence (PubMed): 1827665, 2115643, 2498083
Next: step 116

Reaction 116: Gene expression
Product: MMP9
Inhibitors (-): JUNB/FOSB {active} [nucleus]
Evidence (PubMed): 10022836, 18976709

Reaction 117: Complex assembly
Inputs: JunB + Jun {O-phospho-L-serine at 63, O-phospho-L-serine at 73, O-phospho-L-threonine at 91, O-phospho-L-threonine at 93}
Outputs: JUN/JUNB {active}
Takes place in: nucleus
Where:
  JUN/JUNB {active} = complex of JunB, Jun {O-phospho-L-serine at 63, O-phospho-L-serine at 73, O-phospho-L-threonine at 91, O-phospho-L-threonine at 93}
Evidence (PubMed): 10790372, 3142691, 15699140
Next: step 118

Reaction 118: Gene expression
Product: IL10
Activators (+): JUN/JUNB {active} [nucleus]
Evidence (PubMed): 15699140

Reaction 119: Complex assembly
Inputs: ATF2 {O-phospho-L-threonine at 69, O-phospho-L-threonine at 71} + JUND
Outputs: ATF2/JUND {active}
Takes place in: nucleus
Where:
  ATF2/JUND {active} = complex of JUND, ATF2 {O-phospho-L-threonine at 69, O-phospho-L-threonine at 71}
Evidence (PubMed): 14510502, 9511728, 16518400
Next: step 120

Reaction 120: Complex assembly
Inputs: ATF2/JUND {active}
Takes place in: nucleus

Reaction 121: Complex assembly
Inputs: Jun {O-phospho-L-serine at 63, O-phospho-L-serine at 73, O-phospho-L-threonine at 91, O-phospho-L-threonine at 93} + FOSB
Outputs: JUN/FOSB {active}
Takes place in: nucleus
Where:
  JUN/FOSB {active} = complex of FOSB, Jun {O-phospho-L-serine at 63, O-phospho-L-serine at 73, O-phospho-L-threonine at 91, O-phospho-L-threonine at 93}
Evidence (PubMed): 1827665, 1749429, 2115643, 9111306, 2498083, 17689131
Next: step 122

Reaction 122: Gene expression
Product: TH
Inhibitors (-): JUN/FOSB {active} [nucleus]
Evidence (PubMed): 7909583

Reaction 123: Complex assembly
Inputs: 2 Jun
Outputs: JUN (dimer) {active, form 3}
Takes place in: nucleus
Where:
  JUN (dimer) {active, form 3} = complex of 2 Jun
Evidence (PubMed): 18940179, 8875991, 12853483, 8994040, 3142692, 2825349, 2516828, 9878062

Reaction 124: Gene expression
Product: IL6
Inhibitors (-): JunB [nucleus]
Evidence (PubMed): 19918056

Reaction 125: Complex assembly
Inputs: FOSB + JUND
Outputs: JUND/FOSB {active}
Takes place in: nucleus
Where:
  JUND/FOSB {active} = complex of JUND, FOSB
Evidence (PubMed): 1827665, 2115643, 10942775

Genes (71): ACTA1, AGT, ATF2, ATF3, BAG1, BCL2L11, CBFB, CCL2, CCN1, CCND1, CDK1, CDKN1B, CDKN2A, COL1A2, COPS5, CREB1, CRTC1, CSF2, CTNNB1, CXCL8, DMP1, DMTF1, DUSP1, EDN1, EGR1, ELF1, EP300, ESR1, ETS1, FABP4, FOS, FOSB, FOSL1, FOSL2, GATA2, GJA1, HIF1A, HLA-A, IFNG, IL10, IL2, IL4, IL5, IL6, JUN, JUNB, JUND, MAF, MAFG, MMP1, MMP9, MT2A, MYB, MYC, NFATC1, NFATC2, NFATC3, NPPA, NR3C1, NTS, PENK, PLAU, PTEN, RNF187, SP1, TCF7L2, TGFB1, TH, TIMP1, TP53, TRIP6

Name of the pathway: AP-1 transcription factor network
NCI-Nature Pathway Interaction Database ap1_pathway